EC 4.1.1.20: diaminopimelate decarboxylase (BRENDA) (part 2 of 2)
Reaction: meso-2,6-diaminoheptanedioate = L-lysine + CO2

Peverelli, M.G.; Perugini, M.A. An optimized coupled assay for quantifying diaminopimelate decarboxylase activity (2015), Biochimie, 115, 78-85 .
Organisms: Bacillus anthracis, Bacillus anthracis Sterne, Escherichia coli, Escherichia coli K-12 / MG1655, Mycobacterium tuberculosis, Mycobacterium tuberculosis ATCC 25618 / H37Rv, no activity in Homo sapiens
Protein: A0A1S0QVH4 [Bacillus anthracis, Bacillus anthracis Sterne]; lysA (P00861) [Escherichia coli, Escherichia coli K-12 / MG1655]; lysA (P9WIU7) [Mycobacterium tuberculosis, Mycobacterium tuberculosis ATCC 25618 / H37Rv]
Natural substrates and products: meso-2,6-Diaminoheptanedioate -> L-Lysine + CO2 [Mycobacterium tuberculosis, Escherichia coli, Bacillus anthracis, Bacillus anthracis Sterne, Mycobacterium tuberculosis ATCC 25618 / H37Rv, Escherichia coli K-12 / MG1655]
Substrates and products: optimization of a simple quantitative assay for measuring DAPDC catalytic activity using saccharopine dehydrogenase (SDH) from Saccharomyces cerevisiae as the coupling enzyme, method, overview. SDH has optimal activity at 37°C, pH 8.0, and in Tris buffer [Mycobacterium tuberculosis, Escherichia coli, Bacillus anthracis, Bacillus anthracis Sterne, Mycobacterium tuberculosis ATCC 25618 / H37Rv, Escherichia coli K-12 / MG1655]
Cofactors: pyridoxal 5'-phosphate [Mycobacterium tuberculosis, Escherichia coli, Bacillus anthracis]
KM: 0.68 mM for meso-2,6-diaminoheptanedioate (pH 8.0, 37°C, recombinant enzyme) [Bacillus anthracis]; 0.97 mM for meso-2,6-diaminoheptanedioate (pH 8.0, 37°C, recombinant enzyme) [Escherichia coli]; 1.62 mM for meso-2,6-diaminoheptanedioate (pH 8.0, 37°C, recombinant enzyme) [Mycobacterium tuberculosis]
kcat: 2-8 s-1 for meso-2,6-diaminoheptanedioate (pH 8.0, 37°C, recombinant enzyme) [Mycobacterium tuberculosis]; 55 s-1 for meso-2,6-diaminoheptanedioate (pH 8.0, 37°C, recombinant enzyme) [Escherichia coli]; 58 s-1 for meso-2,6-diaminoheptanedioate (pH 8.0, 37°C, recombinant enzyme) [Bacillus anthracis]
Function: metabolism (diaminopimelate decarboxylase (DAPDC) catalyzes the conversion of meso-2,6-diaminopimelate to lysine and carbon dioxide in the final step of the diaminopimelate (DAP) pathway) [Mycobacterium tuberculosis, Escherichia coli, Bacillus anthracis]
pH optimum: 8 (assay at) [Mycobacterium tuberculosis, Escherichia coli, Bacillus anthracis]
Temperature optimum: 37 °C (assay at) [Mycobacterium tuberculosis, Escherichia coli, Bacillus anthracis]
Cloning: gene lysA, recombinant enzyme expression in Escherichia coli strain BL21(DE3) [Bacillus anthracis]; gene lysA, recombinant expression of His6-tagged enzyme in Escherichia coli strain BL21(DE3) [Mycobacterium tuberculosis, Escherichia coli]
Purification: recombinant enzyme from Escherichia coli strain BL21(DE3) by anion exchange and hydrophobic interaction chromatography, and gel filtration [Bacillus anthracis]; recombinant His6-tagged enzyme from Escherichia coli strain BL21(DE3) by nickel affinity chromatography, dialysis, and gel filtration [Mycobacterium tuberculosis, Escherichia coli]
Names used: BAS1329 [Bacillus anthracis]; DAPDC [Mycobacterium tuberculosis, Escherichia coli, Bacillus anthracis]; diaminopimelate decarboxylase [Mycobacterium tuberculosis, Escherichia coli, Bacillus anthracis]; LysA [Mycobacterium tuberculosis, Escherichia coli, Bacillus anthracis]

Peverelli, M.G.; Soares da Costa, T.P.; Kirby, N.; Perugini, M.A. Dimerization of bacterial diaminopimelate decarboxylase is essential for catalysis (2016), J. Biol. Chem., 291, 9785-9795 .
Organisms: Bacillus anthracis, Bacillus anthracis Sterne, Escherichia coli, Escherichia coli K-12 / MG1655, Mycobacterium tuberculosis, Mycobacterium tuberculosis ATCC 25618 / H37Rv, Vibrio cholerae serotype O1, Vibrio cholerae serotype O1 ATCC 39315 / El Tor Inaba N16961
Protein: A0A1S0QVH4 [Bacillus anthracis, Bacillus anthracis Sterne]; lysA (P00861) [Escherichia coli, Escherichia coli K-12 / MG1655]; lysA (P9WIU7) [Mycobacterium tuberculosis, Mycobacterium tuberculosis ATCC 25618 / H37Rv]; lysA (Q9KVL7) [Vibrio cholerae serotype O1, Vibrio cholerae serotype O1 ATCC 39315 / El Tor Inaba N16961]
Natural substrates and products: meso-2,6-Diaminoheptanedioate => L-Lysine + CO2 [Mycobacterium tuberculosis, Escherichia coli, Bacillus anthracis, Vibrio cholerae serotype O1, Bacillus anthracis Sterne, Mycobacterium tuberculosis ATCC 25618 / H37Rv, Vibrio cholerae serotype O1 ATCC 39315 / El Tor Inaba N16961, Escherichia coli K-12 / MG1655]
Substrates and products: usage of a quantitative assay for measuring DAPDC catalytic activity with saccharopine dehydrogenase (SDH) from Saccharomyces cerevisiae as the coupling enzyme, SDH has optimal activity at 37°C, pH 8.0, and in Tris buffer [Mycobacterium tuberculosis, Escherichia coli, Bacillus anthracis, Vibrio cholerae serotype O1, Bacillus anthracis Sterne, Mycobacterium tuberculosis ATCC 25618 / H37Rv, Vibrio cholerae serotype O1 ATCC 39315 / El Tor Inaba N16961, Escherichia coli K-12 / MG1655]
Cofactors: pyridoxal 5'-phosphate [Mycobacterium tuberculosis, Escherichia coli, Bacillus anthracis, Vibrio cholerae serotype O1]
KM: Michaelis-Menten kinetics, recombinant enzyme [Mycobacterium tuberculosis, Escherichia coli, Bacillus anthracis, Vibrio cholerae serotype O1]; 0.68 mM for meso-2,6-diaminoheptanedioate (pH 8.0, 37°C, recombinant enzyme) [Bacillus anthracis]; 0.97 mM for meso-2,6-diaminoheptanedioate (pH 8.0, 37°C, recombinant enzyme) [Escherichia coli]; 1.6 mM for meso-2,6-diaminoheptanedioate (pH 8.0, 37°C, recombinant enzyme) [Mycobacterium tuberculosis]; 1.9 mM for meso-2,6-diaminoheptanedioate (pH 8.0, 37°C, recombinant enzyme) [Vibrio cholerae serotype O1]
kcat: 2-8 s-1 for meso-2,6-diaminoheptanedioate (pH 8.0, 37°C, recombinant enzyme) [Mycobacterium tuberculosis]; 22 s-1 for meso-2,6-diaminoheptanedioate (pH 8.0, 37°C, recombinant enzyme) [Vibrio cholerae serotype O1]; 55 s-1 for meso-2,6-diaminoheptanedioate (pH 8.0, 37°C, recombinant enzyme) [Escherichia coli]; 58 s-1 for meso-2,6-diaminoheptanedioate (pH 8.0, 37°C, recombinant enzyme) [Bacillus anthracis]
Function: metabolism (the enzyme catalyzes the irreversible and stereospecific decarboxylation of meso-diaminopimelate (meso-DAP) in the final step of the diaminopimelate (DAP) biosynthesis pathway) [Mycobacterium tuberculosis, Escherichia coli, Bacillus anthracis, Vibrio cholerae serotype O1]; dimerization of bacterial diaminopimelate decarboxylase is essential for catalysis [Mycobacterium tuberculosis, Escherichia coli, Bacillus anthracis, Vibrio cholerae serotype O1]; physiological function (the product of the reaction, L-lysine, is an important building block for the biosynthesis of the peptidoglycan cell wall, housekeeping proteins, and virulence factors of bacteria) [Mycobacterium tuberculosis, Escherichia coli, Bacillus anthracis, Vibrio cholerae serotype O1]
Variants: N381A (site-directed mutagenesis, the mutant shows impaired dimerization and is significantly attenuated in catalytic activity) [Vibrio cholerae serotype O1]; R385A (site-directed mutagenesis, the mutant shows impaired dimerization and is significantly attenuated in catalytic activity) [Vibrio cholerae serotype O1]
Subunits: dimer (2 * 50000, about, SDS-PAGE) [Mycobacterium tuberculosis]; dimer (2 * 40000, about, SDS-PAGE) [Bacillus anthracis]; dimer (2 * 47400, about, SDS-PAGE) [Escherichia coli]; dimer (2 * 50000, wild-type enzyme, about, SDS-PAGE, 2 x 49000, recombinant mutants N381A and R385A, SDS-PAGE) [Vibrio cholerae serotype O1]; dimerization of bacterial diaminopimelate decarboxylase is essential for catalysis, secondary and quaternary structure analysis of soluble recombinant enzyme, analysis by SDS-PAGE, fluorescence-detected analytical ultracentrifugation, mass spectrometry, and circular dichroism spectroscopy, detailed overview [Mycobacterium tuberculosis, Escherichia coli, Bacillus anthracis, Vibrio cholerae serotype O1]
Molecular weight: 83000 Da (analytical ultracentrifugation) [Bacillus anthracis]; 92000 Da (analytical ultracentrifugation) [Vibrio cholerae serotype O1]; 100000 Da (about, analytical ultracentrifugation) [Mycobacterium tuberculosis, Escherichia coli]
pH optimum: 8 (assay at) [Mycobacterium tuberculosis, Escherichia coli, Bacillus anthracis, Vibrio cholerae serotype O1]
Temperature optimum: 37 °C (assay at) [Mycobacterium tuberculosis, Escherichia coli, Bacillus anthracis, Vibrio cholerae serotype O1]
Cloning: recombinant expression of His-tagged enzyme in Escherichia coli strain BL21(DE3) [Mycobacterium tuberculosis, Escherichia coli, Bacillus anthracis]; recombinant expression of His-tagged wild-type and mutant enzymes in Escherichia coli strain BL21(DE3) [Vibrio cholerae serotype O1]
Purification: recombinant His-tagged enzyme from Escherichia coli strain BL21(DE3) [Mycobacterium tuberculosis, Escherichia coli, Bacillus anthracis]; recombinant His-tagged wild-type and mutant enzymes from Escherichia coli strain BL21(DE3) [Vibrio cholerae serotype O1]
Names used: Ba-DAPDC [Bacillus anthracis]; BAS1329 [Bacillus anthracis]; DAPDC [Mycobacterium tuberculosis, Escherichia coli, Bacillus anthracis, Vibrio cholerae serotype O1]; diaminopimelate decarboxylase [Mycobacterium tuberculosis, Escherichia coli, Bacillus anthracis, Vibrio cholerae serotype O1]; Ec-DAPDC [Escherichia coli]; LysA [Mycobacterium tuberculosis, Escherichia coli, Bacillus anthracis, Vibrio cholerae serotype O1]; Mt-DAPDC [Mycobacterium tuberculosis]; Vc-DAPDC [Vibrio cholerae serotype O1]

Bie, P.; Yang, X.; Zhang, C.; Wu, Q. Identification of small-molecule inhibitors of Brucella diaminopimelate decarboxylase by using a high-throughput screening assay (2020), Front. Microbiol., 10, 2936.
Organisms: Brucella melitensis, Brucella melitensis 16M
Protein: lysA (Q8YJJ9) (biotype 1) [Brucella melitensis, Brucella melitensis 16M]
Inhibitors (-): 2-(3-chloro-2-methylanilino)benzoic acid 0.04 mM, 44% inhibition, MIC for growth of Brucella melitensis 0.025 mM Brucella melitensis [Brucella melitensis]; 4-imino-4-[2-(4-methoxyphenyl)-1H-benzimidazol-6-yl]-3-methylbutanamide 0.04 mM, 47.3% inhibition, MIC for growth of Brucella melitensis 0.05 mM Brucella melitensis [Brucella melitensis]; bis(azanido)platinum-cyclobutane-1,1-dicarboxylic acid 0.04 mM, 65% inhibition, MIC for growth of Brucella melitensis 0.0002 mM Brucella melitensis [Brucella melitensis]; N-(2-chloro-6-methylphenyl)-2-([6-[4-(2-hydroxyethyl)piperazin-1-yl]-2-methylpyrimidin-4-yl]amino)-1,3-thiazole-5-carboxamide 0.04 mM, 67% inhibition, MIC for growth of Brucella melitensis 0.1 mM Brucella melitensis [Brucella melitensis]; N-[1-(3-chlorophenyl)-2-hydroxyethyl]-4-[5-chloro-2-[(propan-2-yl)amino]pyridin-4-yl]-1H-pyrrole-2-carboxamide 0.04 mM, 47% inhibition, MIC for growth of Brucella melitensis 0.025 mM Brucella melitensis [Brucella melitensis]
Subunits: x * 40000, SDS-PAGE [Brucella melitensis]
Application: analysis development of a quantitative SDH-DAPDC coupled assay and adaptation for use in a 348-well format [Brucella melitensis]

Crowther, J.M.; Cross, P.J.; Oliver, M.R.; Leeman, M.M.; Bartl, A.J.; Weatherhead, A.W.; North, R.A.; Donovan, K.A.; Griffin, M.D.W.; Suzuki, H.; Hudson, A.O.; Kasanmascheff, M.; Dobson, R.C.J. Structure-function analyses of two plant meso-diaminopimelate decarboxylase isoforms reveal that active-site gating provides stereochemical control (2019), J. Biol. Chem., 294, 8505-8515.
Organisms: Arabidopsis thaliana
Protein: LYSA1 (Q949X7), LYSA2 (Q94A94) (LYSA1 (Q949X7): isoform DAPDC1; LYSA2 (Q94A94): isoform DAPDC2)
Substrates and products: meso-2,6-Diaminoheptanedioate -> L-Lysine + CO2
Cofactors: pyridoxal 5'-phosphate
KM: 4.8 mM for meso-2,6-diaminoheptanedioate (pH 8.0, 30°C); 5.1 mM for meso-2,6-diaminoheptanedioate (pH 8.0, 30°C)
kcat: 0.005 s-1 for meso-2,6-diaminoheptanedioate (pH 8.0, 30°C); 0.014 s-1 for meso-2,6-diaminoheptanedioate (pH 8.0, 30°C)
Function: metabolism (binding of PLP initiates rearrangements within the active site, specifically the reorientation of Arg169, His218, and His22, which is propagated to the active-site loop, through Arg169. The substrate, meso-diaminopimelate, is positioned through interactions with conserved active-site residues to form an additional hydrogen bond to His220. This stabilizes the closed active-site loop conformation, mediated through Arg169, and can only occur when the D-stereocenter is oriented for decarboxylation); physiological function (expression of DAPDC1 rescues Escherichia coli that harbors a mutation in the gene encoding DAPDC. DAPDC1 is only able to rescue the mutant when its expression is repressed by glucose); physiological function (expression of DAPDC2 rescues Escherichia coli that harbors a mutation in the gene encoding DAPDC. DAPDC2 is only able to rescue the mutant when its expression is repressed by glucose)
Subunits: dimer (and monmer, 2 * 53807, calculated from sequence. Dimer is predominant); dimer (and monmer, 2 * 54240, calculated from sequence. Dimer is predominant); monomer (and dimer, 1 * 53807, calculated from sequence. Dimer is predominant); monomer (and dimer, 1 * 54240, calculated from sequence. Dimer is predominant)
Molecular weight: 50000 Da (and 100000, analytical ultracentrifugation); 100000 Da (and 50000, analytical ultracentrifugation)
Crystal structure: structure to 1.9 A resolution
Names used: At3g14390 (locus name); At5g11880 (locus name); DAPDC1; DAPDC2; LYSA1; LYSA2

Marjanovic, A.; Ramirez-Palacios, C.J.; Masman, M.F.; Drenth, J.; Otzen, M.; Marrink, S.J.; Janssen, D.B. Thermostable D-amino acid decarboxylases derived from Thermotoga maritima diaminopimelate decarboxylase (2021), Protein Eng. Des. Sel., 34, gzab016.
Organisms: Thermotoga maritima, Thermotoga maritima DSM 3109
Protein: lysA (Q9X1K5) [Thermotoga maritima, Thermotoga maritima DSM 3109]
Substrates and products: 2-aminopimelate -> 6-aminocaproate + CO2 (substrate of mutant E315T, very poor substrate of wild-type) [Thermotoga maritima, Thermotoga maritima DSM 3109]; alpha-aminoadipate -> ? + CO2 (substrate of mutant E315N) [Thermotoga maritima, Thermotoga maritima DSM 3109]; L-ornithine -> putrescine + CO2 (substrate of wild-type, no substrate of mutants in residue E315) [Thermotoga maritima, Thermotoga maritima DSM 3109]; meso-2,6-Diaminoheptanedioate -> L-Lysine + CO2 [Thermotoga maritima, Thermotoga maritima DSM 3109]
KM: 0.27 mM for meso-2,6-diaminoheptanedioate (wild-type, pH 7.8, 30°C) [Thermotoga maritima]; 0.32 mM for 2-aminopimelate (mutant E315T, pH 7.8, 30°C) [Thermotoga maritima]
kcat: 0.075 s-1 for meso-2,6-diaminoheptanedioate (wild-type, pH 7.8, 30°C) [Thermotoga maritima]; 0.2 s-1 for 2-aminopimelate (mutant E315T, pH 7.8, 30°C) [Thermotoga maritima]
Specific activity: 9.1 µmol/min/mg (substrate 2-aminopimelate, mutant E315P, pH 7.8, 30°C) [Thermotoga maritima]; 14.7 µmol/min/mg (substrate 2-aminopimelate, wild-type, pH 7.8, 30°C) [Thermotoga maritima]; 21 µmol/min/mg (substrate 2-aminopimelate, mutant E315F, pH 7.8, 30°C) [Thermotoga maritima]; 22.6 µmol/min/mg (substrate meso-2,6-diaminoheptanedioate, mutant E315P, pH 7.8, 30°C) [Thermotoga maritima]; 26.3 µmol/min/mg (substrate meso-2,6-diaminoheptanedioate, mutant E315T, pH 7.8, 30°C) [Thermotoga maritima]; 26.6 µmol/min/mg (substrate L-ornithine, wild-type, pH 7.8, 30°C) [Thermotoga maritima]; 32.3 µmol/min/mg (substrate alpha-aminoadipate, mutant E315N, pH 7.8, 30°C) [Thermotoga maritima]; 32.7 µmol/min/mg (substrate meso-2,6-diaminoheptanedioate, mutant E315L, pH 7.8, 30°C) [Thermotoga maritima]; 36 µmol/min/mg (substrate meso-2,6-diaminoheptanedioate, mutant E315F, pH 7.8, 30°C) [Thermotoga maritima]; 36.5 µmol/min/mg (substrate 2-aminopimelate, mutant E315L, pH 7.8, 30°C) [Thermotoga maritima]; 41 µmol/min/mg (substrate 2-aminopimelate, mutant E315Q, pH 7.8, 30°C) [Thermotoga maritima]; 42 µmol/min/mg (substrate meso-2,6-diaminoheptanedioate, mutant E315N, pH 7.8, 30°C) [Thermotoga maritima]; 62 µmol/min/mg (substrate 2-aminopimelate, mutant E315M, pH 7.8, 30°C) [Thermotoga maritima]; 82 µmol/min/mg (substrate meso-2,6-diaminoheptanedioate, mutant E315Q, pH 7.8, 30°C) [Thermotoga maritima]; 111 µmol/min/mg (substrate meso-2,6-diaminoheptanedioate, mutant E315M, pH 7.8, 30°C) [Thermotoga maritima]; 482 µmol/min/mg (substrate 2-aminopimelate, mutant E315T, pH 7.8, 30°C) [Thermotoga maritima]; 675 µmol/min/mg (substrate meso-2,6-diaminoheptanedioate, wild-type, pH 7.8, 30°C) [Thermotoga maritima]
Variants: E315T (mutant has lost most of the activity toward 2,6-diamonopimelate and has the highest activity toward 2-aminopimelate observed) [Thermotoga maritima]
Names used: DAPDC [Thermotoga maritima]; TM_1517 [Thermotoga maritima]